ModelSEED biochemistry: reactions without an EC number (Published Model) (part 2 of 8)

1253 reactions.

2 GSH + Arsenate <=> Oxidized glutathione + Arsenite
  RXN0-306, rxn30980; dG'0 -11.2 +/- 1.6 kcal/mol (dGPredictor); not balanced as written (MI:H:-1/O:-1|CI:1)
H2O + Xanthosine => XAN + Ribose
  RXN0-363, rxn30981
H2O + Guanosine => Guanine + Ribose
  RXN0-366, rxn30982; dG'0 -4.8 +/- 0.7 kcal/mol (eQuilibrator)
H2O + 6 Amylose <=> Maltohexaose
  RXN0-5181, rxn30984; not balanced as written (MI:R:-12)
2 H+ + Glycerone-phosphate + 2 e- <=> DL-Glyceryl 1-phosphate
  RXN0-5257, rxn30986; not balanced as written (MI:R:-2|CI:-2)
2 e- + Unknown-Quinones <=> Unknown-Quinols
  RXN0-5259, rxn30987; not balanced as written (CPDFORMERROR)
DL-Glyceryl 1-phosphate + Unknown-Quinones <=> Glycerone-phosphate + Unknown-Quinols
  RXN0-5260, rxn30988; not balanced as written (CPDFORMERROR)
dCTP => CTP
  RXN0-723, rxn30989; not balanced as written (MI:O:-1)
dUTP => UTP
  RXN0-724, rxn30990; not balanced as written (MI:O:-1)
dATP => ATP
  RXN0-745, rxn30991; not balanced as written (MI:O:-1)
dGTP => GTP
  RXN0-746, rxn30992; not balanced as written (MI:O:-1)
NAD + DMAPP => NADH + 1-Hydroxy-2-methyl-2-butenyl 4-diphosphate
  RXN0-884-(NAD), rxn30993; not balanced as written (MI:H:-1/O:-1|CI:1)
NADP + DMAPP => NADPH + 1-Hydroxy-2-methyl-2-butenyl 4-diphosphate
  RXN0-884-(NADP), rxn30994; not balanced as written (MI:H:-1/O:-1|CI:1)
NAD + XAN => NADH + Urate
  RXN0-901, rxn30995; not balanced as written (MI:H:1/O:1|CI:-1)
NADPH + CPD1A0-6100 <=> NADP + H+ + CPD1A0-6102
  RXN1A0-6303, rxn30996; not balanced as written (CPDFORMERROR)
O2 + Gibberellin A12 <=> Gibberellin A53
  RXN1F-143, rxn30997; not balanced as written (MI:O:-1)
beta-Carotene => Zeaxanthin
  RXN1F-152, rxn30998; not balanced as written (MI:O:2)
NADPH + O2 + (-)-Kaur-16-en-7beta-ol-19-oic acid <=> NADP + Gibberellin A12 aldehyde
  RXN1F-160, rxn30999; not balanced as written (MI:H:-3/O:-2|CI:1)
O2 + 2-Oxoglutarate + Gibberellin A15 open lactone => CO2 + Succinate + H+ + Gibberellin A24
  RXN1F-163, rxn31001; not balanced as written (MI:H:-1/O:-1|CI:1)
O2 + 2-Oxoglutarate + Gibberellin A9 => CO2 + Succinate + GA4
  RXN1F-165, rxn31002; not balanced as written (MI:C:1/H:3|CI:1)
O2 + 2-Oxoglutarate + Gibberellin A53 => CO2 + Succinate + Gibberellin 44
  RXN1F-167, rxn31003; not balanced as written (MI:H:-1/O:-1|CI:1)
Phytoene <=> 4 H+ + 9,9'-Di-cis-zeta-carotene
  RXN1F-347, rxn31005; not balanced as written (CI:4)
9,9'-Di-cis-zeta-carotene <=> 2 H+ + 7,9,9'-tricis-Neurosporene
  RXN1F-404, rxn31006; dG'0 2.0 +/- 0.5 kcal/mol (eQuilibrator); not balanced as written (CI:2)
7,9,9'-tricis-Neurosporene <=> 2 H+ + 7,9,7',9'-Tetra-cis-lycopene
  RXN1F-434, rxn31007; dG'0 2.0 +/- 0.5 kcal/mol (eQuilibrator); not balanced as written (CI:2)
UDP-glucose + CPD-520 <=> UDP + glucosyl 3-quercetin
  RXN1F-462, rxn31009; not balanced as written (CPDFORMERROR)
O2 + 2-Oxoglutarate + Aromadendrin => CO2 + Succinate + Kaempferol
  RXN1F-93, rxn31013; not balanced as written (MI:H:-3/O:-1|CI:-1)
NADPH + O2 + Sphinganine => NADP + Phytosphingosine
  RXN3O-1380, rxn31014; not balanced as written (MI:H:-1/O:-1|CI:1)
NADPH + O2 + Episterol <=> NADP + 5,7,24(28)-Ergostatrienol
  RXN3O-218, rxn31015; not balanced as written (MI:H:-3/O:-2|CI:1)
Acetaldehyde => H2O2 + Ethanol
  RXN66-1, rxn31016; not balanced as written (MI:H:-4/O:-2)
NADH + O2 + 4,4-Dimethyl-5alpha-cholesta-8-en-3beta-ol => NAD + 4alpha-hydroxymethyl-4beta-methyl-5alpha-cholesta-8-en-3beta-ol
  RXN66-15-(NAD), rxn31017; not balanced as written (MI:H:-1/O:-1|CI:1)
NADPH + O2 + 4,4-Dimethyl-5alpha-cholesta-8-en-3beta-ol => NADP + 4alpha-hydroxymethyl-4beta-methyl-5alpha-cholesta-8-en-3beta-ol
  RXN66-15-(NADP), rxn31018; not balanced as written (MI:H:-1/O:-1|CI:1)
NADH + O2 + 4alpha-hydroxymethyl-4beta-methyl-5alpha-cholesta-8-en-3beta-ol <=> NAD + 4alpha-formyl-4beta-methyl-5alpha-cholesta-8-en-3beta-ol
  RXN66-16-(NAD), rxn31019; not balanced as written (MI:H:-3/O:-2|CI:1)
NADPH + O2 + 4alpha-hydroxymethyl-4beta-methyl-5alpha-cholesta-8-en-3beta-ol <=> NADP + 4alpha-formyl-4beta-methyl-5alpha-cholesta-8-en-3beta-ol
  RXN66-16-(NADP), rxn31020; not balanced as written (MI:H:-3/O:-2|CI:1)
NADH + O2 + 4alpha-methyl-cholesta-8-enol => NAD + 4alpha-hydroxymethyl-5alpha-cholesta-8-en-3beta-ol
  RXN66-20-(NAD), rxn31023; not balanced as written (MI:H:-1/O:-1|CI:1)
NADPH + O2 + 4alpha-methyl-cholesta-8-enol => NADP + 4alpha-hydroxymethyl-5alpha-cholesta-8-en-3beta-ol
  RXN66-20-(NADP), rxn31024; not balanced as written (MI:H:-1/O:-1|CI:1)
NADH + O2 + 4alpha-hydroxymethyl-5alpha-cholesta-8-en-3beta-ol <=> NAD + 4alpha-formyl-5alpha-cholesta-8-en-3beta-ol
  RXN66-21-(NAD), rxn31025; not balanced as written (MI:H:-3/O:-2|CI:1)
NADPH + O2 + 4alpha-hydroxymethyl-5alpha-cholesta-8-en-3beta-ol <=> NADP + 4alpha-formyl-5alpha-cholesta-8-en-3beta-ol
  RXN66-21-(NADP), rxn31026; not balanced as written (MI:H:-3/O:-2|CI:1)
NADPH + O2 + Supraene => NADP + Squalene 2,3-oxide
  RXN66-282, rxn31029; not balanced as written (MI:H:-1/O:-1|CI:1)
NAD + Acetaldehyde => NADH + Acetate
  RXN66-3, rxn31030; dG'0 -48.0 +/- 1.6 kcal/mol (dGPredictor); not balanced as written (MI:O:1|CI:-2)
NADPH + O2 + Lanosterol => NADP + 4,4-dimethyl-14alpha-hydroxymethyl-5alpha-cholesta-8,24-dien-3beta-ol
  RXN66-303, rxn31031; not balanced as written (MI:H:-1/O:-1|CI:1)
NADPH + O2 + 4,4-dimethyl-14alpha-hydroxymethyl-5alpha-cholesta-8,24-dien-3beta-ol <=> NADP + 4,4-dimethyl-14alpha-formyl-5alpha-cholesta-8,24-dien-3beta-ol
  RXN66-304, rxn31032; not balanced as written (MI:H:-3/O:-2|CI:1)
NADH + O2 + 14-Demethyllanosterol => NAD + 4alpha-hydroxymethyl-4beta-methyl-5alpha-cholesta-8,24-dien-3beta-ol
  RXN66-310-(NAD), rxn31034; not balanced as written (MI:H:-1/O:-1|CI:1)
NADPH + O2 + 14-Demethyllanosterol => NADP + 4alpha-hydroxymethyl-4beta-methyl-5alpha-cholesta-8,24-dien-3beta-ol
  RXN66-310-(NADP), rxn31035; not balanced as written (MI:H:-1/O:-1|CI:1)
NADH + O2 + 4alpha-hydroxymethyl-4beta-methyl-5alpha-cholesta-8,24-dien-3beta-ol <=> NAD + 4alpha-formyl-4beta-methyl-5alpha-cholesta-8,24-dien-3beta-ol
  RXN66-311-(NAD), rxn31036; not balanced as written (MI:H:-3/O:-2|CI:1)
NADPH + O2 + 4alpha-hydroxymethyl-4beta-methyl-5alpha-cholesta-8,24-dien-3beta-ol <=> NADP + 4alpha-formyl-4beta-methyl-5alpha-cholesta-8,24-dien-3beta-ol
  RXN66-311-(NADP), rxn31037; not balanced as written (MI:H:-3/O:-2|CI:1)
NADH + O2 + 4-methylzymosterol => NAD + 4alpha-hydroxymethyl-5alpha-cholesta-8,24-dien-3beta-ol
  RXN66-315-(NAD), rxn31040; not balanced as written (MI:H:-1/O:-1|CI:1)
NADPH + O2 + 4-methylzymosterol => NADP + 4alpha-hydroxymethyl-5alpha-cholesta-8,24-dien-3beta-ol
  RXN66-315-(NADP), rxn31041; not balanced as written (MI:H:-1/O:-1|CI:1)
NADH + O2 + 4alpha-hydroxymethyl-5alpha-cholesta-8,24-dien-3beta-ol <=> NAD + 4alpha-formyl-5alpha-cholesta-8,24-dien-3beta-ol
  RXN66-316-(NAD), rxn31042; not balanced as written (MI:H:-3/O:-2|CI:1)
NADPH + O2 + 4alpha-hydroxymethyl-5alpha-cholesta-8,24-dien-3beta-ol <=> NADP + 4alpha-formyl-5alpha-cholesta-8,24-dien-3beta-ol
  RXN66-316-(NADP), rxn31043; not balanced as written (MI:H:-3/O:-2|CI:1)
NADPH + H+ + 5alpha-Cholesta-7,24-dien-3beta-ol => NADP + Zymostenol
  RXN66-321, rxn31046
NADH + O2 + Zymostenol <=> NAD + Provitamin D3
  RXN66-322-(NAD), rxn31047; not balanced as written (MI:H:-3/O:-2|CI:1)
NADPH + O2 + Zymostenol <=> NADP + Provitamin D3
  RXN66-322-(NADP), rxn31048; not balanced as written (MI:H:-3/O:-2|CI:1)
NAD + 1-Pyrroline-5-carboxylate => NADH + L-Glutamate
  RXNQT-4140-(NAD), rxn31050; not balanced as written (MI:H:3/O:2|CI:-1)
NADP + 1-Pyrroline-5-carboxylate => NADPH + L-Glutamate
  RXNQT-4140-(NADP), rxn31051; not balanced as written (MI:H:3/O:2|CI:-1)
GDP-L-galactose => GMP + L-Galactose 1-phosphate
  RXNQT-4141, rxn31052; dG'0 -43.4 +/- 1.6 kcal/mol (dGPredictor); not balanced as written (MI:O:1|CI:-2)
2-Biphenylol => beta-D-Fructose 1,6-bisphosphate
  RXNQT-4146, rxn31055; not balanced as written (MI:C:6/O:-11/P:-2|CI:4)
2-Biphenylol => 2 Phosphate + 2-Carboxy-D-arabinitol
  RXNQT-4147, rxn31056; not balanced as written (MI:C:-6/H:3/O:14/P:2|CI:-5)
2-Carboxy-D-arabinitol <=> CPDQT-9
  RXNQT-4148, rxn31057; not balanced as written (CPDFORMERROR)
Phosphate + CPDQT-9 <=> CPDQT-10
  RXNQT-4149, rxn31058; not balanced as written (CPDFORMERROR)
O2 + CPDQT-13 <=> 3-demethylubiquinol-9
  RXNQT-4152, rxn31060; not balanced as written (CPDFORMERROR)
S-Adenosyl-L-methionine + CPDQT-14 <=> S-Adenosyl-homocysteine + CPDQT-13
  RXNQT-4153, rxn31061; not balanced as written (CPDFORMERROR)
O2 + CPDQT-15 <=> CPDQT-14
  RXNQT-4154, rxn31062; not balanced as written (CPDFORMERROR)
S-Adenosyl-L-methionine + 2-nonaprenyl-6-hydroxyphenol <=> S-Adenosyl-homocysteine + CPDQT-15
  RXNQT-4155, rxn31063; not balanced as written (CPDFORMERROR)
O2 + CPDQT-17 <=> 2-nonaprenyl-6-hydroxyphenol
  RXNQT-4156, rxn31064; not balanced as written (CPDFORMERROR)
Nonaprenyl-4-hydroxybenzoate <=> CO2 + CPDQT-17
  RXNQT-4157, rxn31065; not balanced as written (CPDFORMERROR)
Acetyl-CoA + 2-Oxo-5-methylthiopentanoic acid => CoA + 2-(3'-Methylthio)propylmalate
  RXNQT-4163, rxn31068; not balanced as written (MI:H:1/O:1|CI:-1)
Acetyl-CoA + 2-Oxo-6-methylthiohexanoic acid => CoA + 2-(4'-Methylthio)butylmalate
  RXNQT-4166, rxn31069; not balanced as written (MI:H:1/O:1|CI:-1)
Acetyl-CoA + 2-Oxo-7-methylthioheptanoic acid => CoA + 2-(5'-Methylthio)pentylmalate
  RXNQT-4169, rxn31070; not balanced as written (MI:H:1/O:1|CI:-1)
Acetyl-CoA + 8-Methylthio-2-octanoic acid => CoA + 2-(6'-Methylthio)hexylmalate
  RXNQT-4172, rxn31071; not balanced as written (MI:H:1/O:1|CI:-1)
Acetyl-CoA + 9-Methylthio-2-nonanoic acid => CoA + 2-(7'-Methylthio)heptylmalate
  RXNQT-4175, rxn31072; not balanced as written (MI:H:1/O:1|CI:-1)
S-Formylglutathione => GSH + Formate
  S-FORMYLGLUTATHIONE-HYDROLASE-RXN, rxn31074; not balanced as written (MI:H:1/O:1|CI:-1)
Sinapine => Choline + Sinapate
  SINAPINE-ESTERASE-RXN, rxn31077; not balanced as written (MI:H:1/O:1|CI:-1)
Sulfate + 2 Cytochromes-C-Reduced <=> Sulfite + 2 Cytochromes-C
  SO3OXTFER-RXN, rxn31078; not balanced as written (CPDFORMERROR)
NAD + N-Succinyl-L-glutamate 5-semialdehyde => NADH + N-Succinyl-L-glutamate
  SUCCGLUALDDEHYD-RXN, rxn31080; not balanced as written (MI:O:1|CI:-2)
NAD + 4-Oxobutanoate => NADH + Succinate
  SUCCINATE-SEMIALDEHYDE-DEHYDROGENASE-RXN, rxn31081; not balanced as written (MI:O:1|CI:-2)
NADP + 4-Oxobutanoate => NADPH + Succinate
  SUCCSEMIALDDEHYDROG-RXN, rxn31082; not balanced as written (MI:O:1|CI:-2)
H2S + 6 Oxidized-ferredoxins <=> Sulfite + 6 Reduced-ferredoxins
  SULFITE-REDUCTASE-(FERREDOXIN)-RXN, rxn31085; not balanced as written (MI:O:3|CI:-6)
ADP + Thiamine phosphate => ATP + Thymidine
  THYKI-RXN, rxn31089; not balanced as written (MI:C:2/H:2/N:2/O:-4/S:1)
Dihydrofolate + Thiamine phosphate => 5-10-Methylenetetrahydrofolate + dUMP
  THYMIDYLATESYN-RXN, rxn31090; not balanced as written (MI:C:2/H:3/N:2/O:-4/S:1|CI:1)
NADPH + O2 + (E)-Cinnamate => NADP + trans-2-Hydroxycinnamate
  TRANS-CINNAMATE-2-MONOOXYGENASE-RXN, rxn31092; not balanced as written (MI:H:-1/O:-1|CI:1)
NADPH + O2 + (E)-Cinnamate => NADP + 4-Coumarate
  TRANS-CINNAMATE-4-MONOOXYGENASE-RXN, rxn31093; not balanced as written (MI:H:-1/O:-1|CI:1)
2 NAD + UDP-glucose => 2 NADH + UDPglucuronate
  UGD-RXN, rxn31099; not balanced as written (MI:H:-1/O:1|CI:-3)
Urea => CO2 + 2 NH3
  UREASE-RXN, rxn31101; dG'0 -81.5 +/- 1.0 kcal/mol (Group contribution); not balanced as written (MI:H:4/O:1|CI:2)
Ureidoglycolate => CO2 + 2 NH3 + Glyoxalate
  UREIDOGLYCOLATE-HYDROLASE-RXN, rxn31102; not balanced as written (MI:H:4/O:1|CI:2)
H2O + Uridine => Uracil + Ribose
  URIDINE-NUCLEOSIDASE-RXN, rxn31103; dG'0 -8.9 +/- 0.7 kcal/mol (eQuilibrator)
H2O + CPD-598 <=> NH3 + Ureidoglycolate
  URUR-RXN, rxn31105
ATP + D-Lyxulose <=> ADP + H+ + L-Xylulose 5-phosphate
  XYLULOKIN-RXN, rxn31107; dG'0 -4.8 +/- 0.7 kcal/mol (eQuilibrator)
alpha-D-Glucose <=> Glucose_biomass
  R_Bc1, rxn31108; not balanced as written (CPDFORMERROR)
Sucrose <=> Sucrose_biomass
  R_Bc2, rxn31109; not balanced as written (CPDFORMERROR)
Cellulose <=> Cellulose_biomass
  R_Bc3, rxn31110; not balanced as written (CPDFORMERROR)
Xylose <=> D-Xylose_biomass
  R_Bc5, rxn31112; not balanced as written (CPDFORMERROR)
L-Glutamyl-tRNA-Glu <=> tRNA-Glu + L-Glutamate_biomass
  R_Bc6, rxn31113; not balanced as written (CPDFORMERROR)
L-Alanyl-tRNA <=> tRNA(Ala) + L-Alanine_biomass
  R_Bc7, rxn31114; not balanced as written (CPDFORMERROR)
Asp-tRNA(Asn) <=> tRNA(Asn) + L-Aspartate_biomass
  R_Bc8, rxn31115; not balanced as written (CPDFORMERROR)
Glycyl-tRNA(Gly) <=> tRNA(Gly) + Glycine_biomass
  R_Bc9, rxn31116; not balanced as written (CPDFORMERROR)
L-Seryl-tRNA(Ser) <=> tRNA(Ser) + L-Serine_biomass
  R_Bc10, rxn31117; not balanced as written (CPDFORMERROR)
L-Threonyl-tRNA(Thr) <=> tRNA(Thr) + L-Threonine_biomass
  R_Bc11, rxn31118; not balanced as written (CPDFORMERROR)
L-Methionyl-tRNA <=> tRNA(Met) + L-Methionine_biomass
  R_Bc12, rxn31119; not balanced as written (CPDFORMERROR)
L-Cysteinyl-tRNA(Cys) <=> tRNA(Cys) + L-Cysteine_biomass
  R_Bc13, rxn31120; not balanced as written (CPDFORMERROR)
L-Valyl-tRNA(Val) <=> tRNA(Val) + L-Valine_biomass
  R_Bc14, rxn31121; not balanced as written (CPDFORMERROR)
L-Leucyl-tRNA <=> tRNA(Leu) + L-Leucine_biomass
  R_Bc15, rxn31122; not balanced as written (CPDFORMERROR)
L-Isoleucyl-tRNA(Ile) <=> tRNA(Ile) + L-Isoleucine_biomass
  R_Bc16, rxn31123; not balanced as written (CPDFORMERROR)
Gln-tRNA(Gln) <=> tRNA(Gln) + L-Glutamine_biomass
  R_Bc17, rxn31124; not balanced as written (CPDFORMERROR)
L-Arginyl-tRNA <=> tRNA(Arg) + L-Arginine_biomass
  R_Bc18, rxn31125; not balanced as written (CPDFORMERROR)
L-Prolyl-tRNA(Pro) <=> tRNA(Pro) + L-Proline_biomass
  R_Bc19, rxn31126; not balanced as written (CPDFORMERROR)
L-Lysyl-tRNA <=> tRNA(Lys) + L-Lysine_biomass
  R_Bc20, rxn31127; not balanced as written (CPDFORMERROR)
L-Histidyl-tRNA(His) <=> tRNA(His) + L-Histidine_biomass
  R_Bc21, rxn31128; not balanced as written (CPDFORMERROR)
L-Phenylalanyl-tRNA(Phe) <=> tRNA(Phe) + L-Phenylalanine_biomass
  R_Bc22, rxn31129; not balanced as written (CPDFORMERROR)
L-Tyrosyl-tRNA(Tyr) <=> tRNA(Tyr) + L-Tyrosine_biomass
  R_Bc23, rxn31130; not balanced as written (CPDFORMERROR)
L-Tryptophanyl-tRNA(Trp) <=> tRNA(Trp) + L-Tryptophan_biomass
  R_Bc24, rxn31131; not balanced as written (CPDFORMERROR)
Asn-tRNA(Asn) <=> tRNA(Asn) + L-Asparagine_biomass
  R_Bc25, rxn31132; not balanced as written (CPDFORMERROR)
p-Coumaryl alcohol <=> 4-Coumaryl alcohol_biomass
  R_Bc26, rxn31133; not balanced as written (CPDFORMERROR)
Coniferol <=> Coniferyl alcohol_biomass
  R_Bc27, rxn31134; not balanced as written (CPDFORMERROR)
Sinapyl alcohol <=> Sinapyl alcohol_biomass
  R_Bc28, rxn31135; not balanced as written (CPDFORMERROR)
beta-D-Fructose <=> beta-D-Fructose_biomass
  R_Bc29, rxn31136; not balanced as written (CPDFORMERROR)
Palmitate <=> Hexadecanoic acid_biomass
  R_Bc30, rxn31137; not balanced as written (CPDFORMERROR)
dATP <=> PPi + dATP_biomass
  R_Bc31, rxn31138; not balanced as written (CPDFORMERROR)
dGTP <=> PPi + dGTP_biomass
  R_Bc32, rxn31139; not balanced as written (CPDFORMERROR)
dCTP <=> PPi + dCTP_biomass
  R_Bc33, rxn31140; not balanced as written (CPDFORMERROR)
TTP <=> PPi + dTTP_biomass
  R_Bc34, rxn31141; not balanced as written (CPDFORMERROR)
ATP <=> PPi + ATP_biomass
  R_Bc35, rxn31142; not balanced as written (CPDFORMERROR)
GTP <=> PPi + GTP_biomass
  R_Bc36, rxn31143; not balanced as written (CPDFORMERROR)
CTP <=> PPi + CTP_biomass
  R_Bc37, rxn31144; not balanced as written (CPDFORMERROR)
UTP <=> PPi + UTP_biomass
  R_Bc38, rxn31145; not balanced as written (CPDFORMERROR)
Folate <=> Folate_biomass
  R_V0001, rxn31146; not balanced as written (CPDFORMERROR)
Riboflavin <=> Riboflavin_biomass
  R_V0002, rxn31147; not balanced as written (CPDFORMERROR)
BIOT <=> Biotin_biomass
  R_V0003, rxn31148; not balanced as written (CPDFORMERROR)
Chlorophyll a <=> Chlorophyll a_biomass
  R_V0004, rxn31149; not balanced as written (CPDFORMERROR)
Q <=> Ubiquinone_biomass
  R_V0005, rxn31150; not balanced as written (CPDFORMERROR)
Thiamin <=> Thiamin_biomass
  R_V0006, rxn31151; not balanced as written (CPDFORMERROR)
Nicotinamide <=> Nicotinamide_biomass
  R_V0007, rxn31152; not balanced as written (CPDFORMERROR)
CoA <=> CoA_biomass
  R_V0008, rxn31153; not balanced as written (CPDFORMERROR)
2 H2O + 2 NADP + 3 ADP + 3 Phosphate + 8 hn <=> 3 ATP + 2 NADPH + O2 + 2 H+
  R_REner01_p, rxn31320; not balanced as written (MI:H:-3/O:-3|CI:3)
H2O + 2.4 ATP + NAD => NADH + 0.5 O2 + 2.4 ADP + 2.4 Phosphate + H+
  R_RN04_m, rxn31330; not balanced as written (MI:H:-2.400/O:-2.400|CI:2.400)
0.5 O2 + 1.5 ADP + 1.5 Phosphate + FADH2 => H2O + 1.5 ATP + FAD
  R_RN05_m, rxn31331; not balanced as written (MI:H:-1.500/O:-1.500|CI:1.500)
alpha-Carotene => alpha-Cryptoxanthin
  LUT1 (LUTEIN DEFICIENT 1); oxygen binding  [SP:tr:Q6TBX7_ARATH], rxn31352; also called LUT1 (LUTEIN DEFICIENT 1); oxygen binding [SP:tr:Q6TBX7_ARATH]; not balanced as written (MI:O:1)
2 ADP + 2 Phosphate + 2 hn <=> 2 ATP
  R_REner03_p, rxn31379; not balanced as written (MI:H:-2/O:-2|CI:2)
5 H2O + 5 ATP + 3 Reducedferredoxin <=> 5 ADP + 5 Phosphate + 5 H+ + 3 Oxidizedferredoxin
  R_Reduced_ferredoxin_dinitrogen_oxidoreductase__ATP_hydrolysing_, rxn31380; also called R_Reduced_ferredoxin_dinitrogen_oxidoreductase_ATP_hydrolysing_; not balanced as written (CI:6)
H2O2 + H+ + Cytochrome c2+ <=> 2 H2O + Cytochrome c3+
  R_ferrocytochrome_c_hydrogen_peroxide_oxidoreductase, rxn31382; not balanced as written (CI:-1)
10 2-Oxoglutarate + 10 L-Glutamine + 20 H+ + 7 Reducedferredoxin <=> 20 L-Glutamate + 7 Oxidizedferredoxin
  R_L_glutamate_ferredoxin_oxidoreductase__transaminating_, rxn31383; also called R_L_glutamate_ferredoxin_oxidoreductase_transaminating_; not balanced as written (CI:-6)
O2 + L-Ascorbate + 3 H+ => 2 H2O + Dehydroascorbate
  R_L_ascorbate_oxygen_oxidoreductase, rxn31384; not balanced as written (CI:-2)
3 O2 + 8 H+ + 4 Cytochrome c2+ <=> 6 H2O + 4 Cytochrome c3+
  R_Ferrocytochrome_c_oxygen_oxidoreductase, rxn31385; not balanced as written (CI:-8)
NADH + H+ + Ascorbate radical => NAD + L-Ascorbate
  R_NADH_monodehydroascorbate_oxidoreductase, rxn31387; not balanced as written (CI:-1)
2 H2O + 2 Urea => 2 CO2 + 3 NH3
  R_Urea_amidohydrolase, rxn31388; not balanced as written (MI:N:-1|CI:3)
Pyruvate + CO => 2 H+ + enol-Oxaloacetate
  R_2_Hydroxyethylenedicarboxylate_carboxy_lyase__pyruvate_forming_, rxn31390; also called R_2_Hydroxyethylenedicarboxylate_carboxy_lyase_pyruvate_forming_; not balanced as written (MI:O:-1)
H2O + NAD + UDP-glucose => NADH + 4 H+ + UDPglucuronate
  R_UDP_glucose_NAD__6_oxidoreductase, rxn31394; also called R_UDP_glucose_NAD_6_oxidoreductase; not balanced as written (CI:2)
NH3 + Glyoxalate + H+ + Cytochrome c2+ <=> H2O + Glycine + Cytochrome c3+
  R_Glycine_ferricytochrome_c_oxidoreductase__deaminating_, rxn31395; also called R_Glycine_ferricytochrome_c_oxidoreductase_deaminating_; not balanced as written (CI:-1)
Cytochrome c3+ + L-Galactono-1,4-lactone <=> L-Ascorbate + 2 H+ + Cytochrome c2+
  R_L_Galactono_1_4_lactone_ferricytochrome_c_oxidoreductase, rxn31398; not balanced as written (CI:1)
H2O2 + L-Ascorbate => H2O + 2 H+ + Dehydroascorbate
  R_L_ascorbate_hydrogen_peroxide_oxidoreductase, rxn31399; not balanced as written (MI:H:1/O:-1|CI:3)
Nitrite + Reducedferredoxin <=> H2O + NH3 + Oxidizedferredoxin
  R_Ammonia_ferredoxin_oxidoreductase, rxn31402; not balanced as written (MI:H:5/O:-1|CI:3)
Nitrite + Reducedferredoxin <=> H2O + NH3 + Oxidizedferredoxin
  R_Ammonia_ferredoxin_oxidoreductase, rxn31403; not balanced as written (MI:H:5/O:-1|CI:3); obsolete duplicate of rxn31402
2 O2 + Glycerol-3-phosphate => H2O2 + Glycerone-phosphate
  R_sn_Glycerol_3_phosphate_oxygen_2_oxidoreductase, rxn31405; dG'0 -31.9 +/- 1.0 kcal/mol (Group contribution); not balanced as written (MI:O:-2)
Glycerol-3-phosphate + alpha-D-Glucose <=> D-glucose-6-phosphate + Glycerol
  R_sn_Glycerol_3_phosphate_D_glucose_6_phosphotransferase, rxn31407; dG'0 -1.2 +/- 0.6 kcal/mol (eQuilibrator)
3 H2O + NADP + H2S <=> NADPH + 5 H+ + Sulfite
  R_hydrogen_sulfide_NADP__oxidoreductase, rxn31408; also called R_hydrogen_sulfide_NADP_oxidoreductase; not balanced as written (CI:4)
Sulfite + Reducedferredoxin <=> H2O + H2S + Oxidizedferredoxin
  R_Hydrogen_sulfide_ferredoxin_oxidoreductase, rxn31409; not balanced as written (MI:H:2/O:-2|CI:2)
H2O + Melibiose <=> Galactose + alpha-D-Glucose
  R_melibiose_galactohydrolase, rxn31411; dG'0 -1.8 +/- 0.5 kcal/mol (openTECR); also called melibiose galactohydrolase (glc-A)
5 NADP + 5 H+ + 3 Reducedferredoxin <=> 5 NADPH + 3 Oxidizedferredoxin
  R_Ferredoxin_NADP__oxidoreductase, rxn31414; also called R_Ferredoxin_NADP_oxidoreductase; not balanced as written (CI:-4)
2 O2 + 2-Oxoglutarate + L-Proline => CO2 + Succinate + trans-4-Hydroxy-L-proline
  R_L_Proline_2_oxoglutarate_oxygen_oxidoreductase__4_hydroxylating_, rxn31415; also called R_L_Proline_2_oxoglutarate_oxygen_oxidoreductase_4_hydroxylating_; not balanced as written (MI:O:-2)
16 Glycerol + 33 Fatty acid <=> 33 H+ + 19 Triglyceride
  R_Glycerol_acylhydrolase, rxn31418; not balanced as written (MI:C:33/H:-33/R:24|CI:33)
59 H+ + 31 Malonyl-CoA + 27 4-Coumaroyl-CoA <=> 58 CoA + 21 CO2 + 21 Isosalipurpol
  R_Malonyl_CoA_4_Coumaroyl_CoA_malonyltransferase_cyclizing_, rxn31420; not balanced as written (CI:-28)
4MOP + CO => 2 H+ + 2-isopropyl-3-oxosuccinate
  R_R01652_c, rxn31421; not balanced as written (MI:O:-1)
NADPH + 5 H+ + Geranylgeranyl diphosphate => NADP + Phytyl diphosphate
  R_geranylgeranyl_reductase, rxn31424; not balanced as written (CI:-4)
2 NADP + 9 CoA + 2 Mevalonic acid => 2 NADPH + 27 H+ + 9 HMG-CoA
  R__R__Mevalonate_NADP__oxidoreductase__CoA_acylating_, rxn31425; also called R_R__Mevalonate_NADP__oxidoreductase__CoA_acylating_; not balanced as written (MI:C:-42/H:-70/O:-28|CI:-18)
Cytochrome c3+ + Ubiquinol-6 <=> 2 H+ + Cytochrome c2+ + Q
  R_Ubiquinol_ferricytochrome_c_oxidoreductase, rxn31429; not balanced as written (MI:C:-20/H:-31|CI:2)
9 ATP + 2 Mevalonic acid => 9 ADP + 11 H+ + 9 5-phosphomevalonate
  R_ATP__R__mevalonate_5_phosphotransferase, rxn31430; also called R_ATP_R__mevalonate_5_phosphotransferase; not balanced as written (MI:C:42/H:79/O:28|CI:-5)
2 H2O + 2 ATP + Benzoyl-CoA + AH2 <=> 2 Phosphate + Cyclohexa-1,5-dienecarbonyl-CoA + A
  R_Cyclohexa_1_5_diene_1_carbonyl_CoA_acceptor_oxidoreductase__aromatizing__ATP_forming_, rxn31432; also called R_Cyclohexa_1_5_diene_1_carbonyl_CoA_acceptor_oxidoreductase_aromatizing__ATP_forming_; not balanced as written (MI:C:-20/H:-24/N:-9/O:-20/P:-4/R:1|CI:4)
6 H+ + 5 PRPP + 3 Quinolinate => 6 PPi + 13 CO + 3 Nicotinate ribonucleotide
  R_Nicotinate_nucleotide_pyrophosphate_phosphoribosyltransferase__carboxylating_, rxn31437; also called R_Nicotinate_nucleotide_pyrophosphate_phosphoribosyltransferase_carboxylating_; not balanced as written (CI:14)
H2O + Selenide + Oxidizedferredoxin <=> Selenite + Reducedferredoxin
  R_Hydrogen_sulfide_ferredoxin_oxidoreductase, rxn31438; not balanced as written (MI:H:-3/O:2|CI:-3)
65 O2 + 84 2-Oxoglutarate + 65 Gibberellin 20 => 65 CO2 + 65 Succinate + 70 Gibberellin A29
  R__gibberellin_1__2_oxoglutarate_oxygen_oxidoreductase__2beta_hydroxylating_, rxn31440; also called R_gibberellin_1__2_oxoglutarate_oxygen_oxidoreductase__2beta_hydroxylating_; not balanced as written (MI:H:39/O:-65|CI:33)
H2O + O2 + H+ + (S)-Methylmalonate semialdehyde => 2 H2O2 + Methylmalonate
  R__S__Methylmalonate_semialdehyde_oxygen_oxidoreductase, rxn31442; dG'0 -54.5 +/- 0.8 kcal/mol (Group contribution); also called R_S__Methylmalonate_semialdehyde_oxygen_oxidoreductase; not balanced as written (MI:O:-2|CI:2)
H+ + L-3-Cyanoalanine + DL-Glutamate <=> H2O + CO2 + gamma-Glutamyl-3-aminopropiononitrile
  R_gamma_Glutamyl_beta_aminopropiononitrile_amidohydrolase, rxn31443
2 H+ + 3 THF-L-glutamate <=> 3 Tetrahydrofolate + Poly-L-glutamate
  R_R04242_c, rxn31447; not balanced as written (MI:C:-10/H:-15/N:-3/O:-6/R:2)
O2 + 2-Oxoglutarate + cis-3,4-Leucopelargonidin => H2O + CO2 + Succinate + 3 H+ + Pelargonidin
  R_leucocyanidin_2_oxoglutarate_oxygen_oxidoreductase, rxn31448; not balanced as written (MI:H:1/O:-1|CI:3)
5-Amino-4-imidazole carboxylate <=> CO + Aminoimidazole
  R_R04732_c, rxn31449; not balanced as written (MI:H:2/O:-1|CI:2)
Neurosporene + H2 => zeta-Carotene
  R_zeta_Carotene__hydrogen_donor_oxygen_oxidoreductase, rxn31452; also called R_zeta_Carotene_hydrogen_donor_oxygen_oxidoreductase
3 H2O + Holo-[carboxylase] <=> Biocytin + Peptide
  R_R04869_c, rxn31455; not balanced as written (MI:C:3/H:1/N:1)
CO + DHI => Leucodopachrome
  R_R04885_c, rxn31456; not balanced as written (MI:O:-1|CI:2)
7 H+ + 6 5-Hydroxyindoleacetate <=> 5 5-Hydroxyindoleacetylglycine
  R_R04906_c, rxn31457; not balanced as written (MI:N:4/O:2|CI:-6)
18 H+ + 15 Butyryl-ACP + 4 Malonyl-acyl-carrierprotein- <=> 4 CO2 + 4 3-Oxohexanoyl-[acp] + 15 ACP
  R_butyryl_[acyl_carrier_protein]_malonyl_[acyl_carrier_protein]_C_acyltransferase__decarboxylating_, rxn31460; also called R_butyryl_[acyl_carrier_protein]_malonyl_[acyl_carrier_protein]_C_acyltransferase_decarboxylating_; not balanced as written (MI:C:-44/H:-84/O:-11|CI:-18)
18 H+ + 15 Butyryl-ACP + 4 Malonyl-acyl-carrierprotein- <=> 4 CO2 + 4 3-Oxohexanoyl-[acp] + 15 ACP
  R_butyryl_[acyl_carrier_protein]_malonyl_[acyl_carrier_protein]_C_acyltransferase__decarboxylating_, rxn31461; also called R_butyryl_[acyl_carrier_protein]_malonyl_[acyl_carrier_protein]_C_acyltransferase_decarboxylating_; not balanced as written (MI:C:-44/H:-84/O:-11|CI:-18); obsolete duplicate of rxn31460
O2 + 2-Oxoglutarate + Resivit => H2O + CO2 + Succinate + 3 H+ + IdB 1027
  R_leucocyanidin_2_oxoglutarate_oxygen_oxidoreductase, rxn31465; not balanced as written (MI:O:-1|CI:2)
28 O2 + 28 2-Oxoglutarate + 32 Leucodelphinidin => 28 H2O + 28 CO2 + 43 Succinate + 80 H+ + 28 Ephdine
  R_leucocyanidin_2_oxoglutarate_oxygen_oxidoreductase, rxn31466; not balanced as written (CI:22)
28 Albireodelphin <=> 25 Gentiodelphin
  R_R05090_c, rxn31467; not balanced as written (MI:C:99/H:12)
alpha-Maltose <=> D-Glucose + Amylose
  R_1_4_alpha_D_Glucan_1_4_alpha_D_glucan_4_alpha_D_glycosyltransferase, rxn31468; not balanced as written (MI:R:2)
alpha-Maltose <=> D-Glucose + Amylose
  R_1_4_alpha_D_Glucan_1_4_alpha_D_glucan_4_alpha_D_glycosyltransferase, rxn31469; not balanced as written (MI:R:2); obsolete duplicate of rxn31468
(S)-1-Phenylethanol <=> 2 H+ + Acetophenone + e-
  R_R05352_c, rxn31471; not balanced as written (MI:R:1|CI:2)
CO + DDM => DDA
  R_R05376_c, rxn31472; not balanced as written (MI:H:2/O:-1|CI:2)
O2 + 2 H+ + Fluorene => H2O + 9-Fluorenol
  R_R05494_c, rxn31474; not balanced as written (CI:-2)
33 ATP + 26 L-Glutamate + 12 tRNA-Glu <=> 22 PPi + 43 AMP + 6 H+ + 6 L-Glutamyl-tRNA-Glu
  R_L_Glutamate_tRNA_Glu__ligase__AMP_forming_, rxn31475; also called R_L_Glutamate_tRNA_Glu_ligase__AMP_forming_
37 1-4-Dihydroxy-2-naphthoate + 14 Farnesylfarnesylgeraniol <=> 27 CO2 + 14 PPi + 121 H+ + 47 2dmmq7
  R_R05617_c, rxn31476; not balanced as written (CI:158)
2 NADPH + 3 O2 + 2 Lanosterol => 2 H2O + 2 NADP + 2 Formate + 4 H+ + 2 4,4-Dimethyl-5alpha-cholesta-8,14,24-trien-3beta-ol
  R_Lanosterol_NADPH_oxygen_oxidoreductase__14_methyl_cleaving_, rxn31477; also called R_Lanosterol_NADPH_oxygen_oxidoreductase_14_methyl_cleaving_; not balanced as written (CI:4)
2 NADPH + 3 O2 + 2 Obtusifoliol => 2 H2O + 2 NADP + 2 Formate + 4 H+ + 2 delta8,14 -Sterol
  R_sterol_NADPH_oxygen_oxidoreductase__14_methyl_cleaving_, rxn31478; also called R_sterol_NADPH_oxygen_oxidoreductase_14_methyl_cleaving_; not balanced as written (CI:4)
H2O + Globotriaosylceramide <=> alpha-D-Galactose + LacCer
  R_R05961_c, rxn31483; not balanced as written (CPDFORMERROR)
UDP-N-acetylglucosamine + N-Acetyl-D-glucosaminyldiphosphodolichol <=> UDP + Glycan
  R_R05970_c, rxn31485; not balanced as written (MI:C:-23/H:-39/N:-2/O:-1/P:-2|CI:1)
UDP-N-acetylglucosamine + N-Acetyl-D-glucosaminyldiphosphodolichol <=> UDP + Glycan
  R_R05970_p, rxn31486; not balanced as written (MI:C:-23/H:-39/N:-2/O:-1/P:-2|CI:1); obsolete duplicate of rxn31485
GDP-mannose + Glycan <=> GDP + (GlcNAc)2(Man)1(PP-Dol)1
  R_R05972_c, rxn31487; not balanced as written (CPDFORMERROR)
H2O + (Glc)3(GlcNAc)2(Man)9(Asn)1 <=> alpha-D-Glucose + (Glc)2(GlcNAc)2(Man)9(Asn)1
  R_R05979_c, rxn31490; not balanced as written (CPDFORMERROR)
70 O2 + 89 2-Oxoglutarate + 70 Gibberellin A9 => 70 CO2 + 70 Succinate + 75 Gibberellin A4
  R__gibberellin_20__2_oxoglutarate_oxygen_oxidoreductase__3beta_hydroxylating_, rxn31505; also called R_gibberellin_20__2_oxoglutarate_oxygen_oxidoreductase__3beta_hydroxylating_; not balanced as written (MI:H:39/O:-70|CI:33)
70 O2 + 89 2-Oxoglutarate + 70 Gibberellin A9 => 70 CO2 + 70 Succinate + 75 Gibberellin A51
  R__gibberellin_1__2_oxoglutarate_oxygen_oxidoreductase__2beta_hydroxylating_, rxn31506; also called R_gibberellin_1__2_oxoglutarate_oxygen_oxidoreductase__2beta_hydroxylating_; not balanced as written (MI:H:39/O:-70|CI:33)
65 O2 + 84 2-Oxoglutarate + 65 Gibberellin A4 => 65 CO2 + 65 Succinate + 70 Gibberellin A34
  R__gibberellin_1__2_oxoglutarate_oxygen_oxidoreductase__2beta_hydroxylating_, rxn31507; also called R_gibberellin_1__2_oxoglutarate_oxygen_oxidoreductase__2beta_hydroxylating_; not balanced as written (MI:H:39/O:-65|CI:33)
ATP + 2 CoA + H+ + 2 Perillic acid <=> H2O + ADP + Phosphate + 2 Perillyl-CoA
  R_perillic_acid_CoA_ligase__ADP_forming_, rxn31508; dG'0 7.7 +/- 0.8 kcal/mol (eQuilibrator); also called R_perillic_acid_CoA_ligase_ADP_forming_
ATP + 2 CoA + H+ + 2 Perillic acid <=> H2O + PPi + AMP + 2 Perillyl-CoA
  R_perillic_acid_CoA_ligase__AMP_forming_, rxn31509; also called R_perillic_acid_CoA_ligase_AMP_forming_
O2 + 2 H+ + alpha-Pinene => H2O + Pinocarveol
  R_alpha_Pinene_monooxygenase, rxn31510; not balanced as written (CI:-2)
NADPH + 3 H+ + Pelargonidin <=> NADP + epi-Afzelechin
  R_flavan_3_ol_NADP__oxidoreductase, rxn31511; also called R_flavan_3_ol_NADP_oxidoreductase; not balanced as written (CI:-2)
NADPH + 4 H+ + IdB 1027 <=> NADP + (-)-Epicatechin
  R_flavan_3_ol_NADP__oxidoreductase, rxn31512; also called R_flavan_3_ol_NADP_oxidoreductase; not balanced as written (CI:-2)
NADPH + 4 H+ + Ephdine <=> NADP + (-)-Epigallocatechin
  R_flavan_3_ol_NADP__oxidoreductase, rxn31513; also called R_flavan_3_ol_NADP_oxidoreductase; not balanced as written (CI:-2)
21 NADPH + 80 H+ + 31 Malonyl-CoA + 27 4-Coumaroyl-CoA <=> 21 H2O + 21 NADP + 58 CoA + 21 CO2 + 21 Isoliquiritigenin
  R_malonyl_CoA_4_coumaroyl_CoA_malonyltransferase__cyclizing__reducing_, rxn31514; also called R_malonyl_CoA_4_coumaroyl_CoA_malonyltransferase_cyclizing__reducing_; not balanced as written (CI:-28)
S-Adenosyl-L-methionine + CoproporphyrinogenIII <=> 2 CO2 + L-Methionine + H+ + ProtoporphyrinogenIX + 5'-Deoxyadenosine
  R_coproporphyrinogen_III_S_adenosyl_L_methionine_oxidoreductase_decarboxylating_, rxn31515; not balanced as written (CI:2)
3 O2 + 2 1,2-dihydroxy-3-keto-5-methylthiopentene => 4 Formate + 2 H+ + 3 CO + 2 3-Methylthiopropionate
  R_1_2_dihydroxy_5__methylthio_pent_1_en_3_one_oxygen_oxidoreductase__formate__and_CO_forming_, rxn31519; also called R_1_2_dihydroxy_5_methylthio_pent_1_en_3_one_oxygen_oxidoreductase__formate__and_CO_forming_; not balanced as written (MI:C:3/H:3/O:3|CI:-1)
O2 + Choline + Reducedferredoxin <=> H2O + Betaine aldehyde + Oxidizedferredoxin
  R_choline_reduced_ferredoxin_oxygen_oxidoreductase, rxn31521; not balanced as written (MI:O:-1|CI:2)
2 NADPH + 3 O2 + 2 14-Demethyllanosterol => 2 H2O + 2 NADP + 4 H+ + 2 4alpha-Methylzymosterol-4-carboxylate
  R_R07509_c, rxn31522; not balanced as written (CI:4)
L-Ascorbate + Cytochrome c3+ <=> Cytochrome c2+ + Dehydroascorbate
  R_R07679_c, rxn31523; not balanced as written (CI:1)